EC 1.21.99.4: thyroxine 5'-deiodinase

Other names: diiodothyronine 5'-deiodinase; iodothyronine 5'-deiodinase; iodothyronine outer ring monodeiodinase; L-thyroxine iodohydrolase (reducing); thyroxine 5-deiodinase; type II iodothyronine deiodinase; type I iodothyronine deiodinase
Class: Oxidoreductases (EC 1.-.-.-) > Catalyzing the reaction X-H + Y-H = 'X-Y' (EC 1.21.-.-) > With other acceptors (EC 1.21.99.-)
Reaction catalysed:
- 3,3',5-triiodo-L-thyronine + iodide + A + H(+) = L-thyroxine + AH2
Rhea reactions: 3,3',5-triiodo-L-thyronine + iodide + A + H(+) = L-thyroxine + AH2 (RHEA:19745)
Comments:
- The enzyme activity has only been demonstrated in the direction of 5'-deiodination, which renders the thyroid hormone more active.
- The enzyme consists of type I and type II enzymes, both containing selenocysteine, but with different kinetics.
- For the type I enzyme the first reaction is a reductive deiodination converting the -Se-H group of the enzyme into an -Se-I group; the reductant then reconverts this into -Se-H, releasing iodide.
- Formerly EC 1.97.1.10 and EC 3.8.1.4.

Swiss-Prot proteins (23 in 17 organisms):
- Aquarana catesbeiana (American bullfrog) (Rana catesbeiana): dio2 (P49896)
- Bos taurus (Bovine): DIO2 (Q5I3B2)
- Canis lupus familiaris (Dog) (Canis familiaris): DIO1 (P49894)
- Felis catus (Cat) (Felis silvestris catus): DIO1 (Q6V915)
- Fundulus heteroclitus (Killifish) (Mummichog): dio1 (Q804E1), dio2 (P79747)
- Gallus gallus (Chicken): DIO1 (O42411), DIO2 (Q9IAX2)
- Halocynthia roretzi (Sea squirt) (Cynthia roretzi): Q6U6H1
- Homo sapiens (Human): DIO1 (P49895), DIO2 (Q92813)
- Mus musculus (Mouse): Dio1 (Q61153), Dio2 (Q9Z1Y9)
- Neoceratodus forsteri (Australian lungfish) (Ceratodus forsteri): dio2 (Q8UVX8)
- Oreochromis niloticus (Nile tilapia) (Tilapia nilotica): dio1 (O42449)
- Oryctolagus cuniculus (Rabbit): DIO1 (A4GT88)
- Petromyzon marinus (Sea lamprey): dio2 (L7WGA7)
- Rattus norvegicus (Rat): Dio1 (P24389), Dio2 (P70551)
- Suncus murinus (Asian house shrew) (Musk shrew): DIO1 (Q95N00)
- Sus scrofa (Pig): DIO1 (Q6QN13), DIO2 (Q6QN12)
- Xenopus laevis (African clawed frog): dio1 (Q2QEI3)
